Relations of Homo sapiens POMGNT1 in KEGG, through Pathway Commons
The pairs below are inferred automatically from reactions and complexes. Any citations are for those, not for the pair itself.

POMGNT1 catalyses a step that follows the step catalysed by A4GALT; ABO; ALG13; ALG14; ALG5; B3GALNT1; B3GALT1; B3GALT2; B3GALT4; B3GALT5; B3GALT6; B3GAT2; B3GNT3; B3GNT5; B3GNT6; B4GALNT1; B4GALT1; B4GALT2; B4GALT4; B4GALT5; B4GALT7; B4GAT1; C1GALT1; CHPF2; CHSY1.
POMGNT1 catalyses a step that follows the step catalysed by CSGALNACT2; DPAGT1; DPM2; EXT1; EXTL1; EXTL3; GALNT4; GBGT1; GCNT1; GCNT2; GCNT3; GCNT4; MGAT1; MGAT2; MGAT3; MGAT4B; MGAT4C; MGAT5; PIGA; PIGC; PIGH; PIGP; PIGQ; PIGY; XYLT1.
POMGNT1 catalyses a step that follows the step catalysed by XYLT2.
POMGNT1 catalyses a step that precedes the step catalysed by A4GALT; ABO; ALG13; ALG14; ALG5; B3GALNT1; B3GALT4; B3GALT5; B3GNT3; B3GNT5; B3GNT6; B4GALNT1; B4GAT1; C1GALT1; CHPF2; CHSY1; CSGALNACT2; DPAGT1; DPM2; EXT1; EXTL1; EXTL3; GALNT4; GBGT1; GCNT1.
POMGNT1 catalyses a step that precedes the step catalysed by GCNT2; GCNT3; GCNT4; MGAT1; MGAT2; MGAT3; MGAT4B; MGAT4C; MGAT5; PIGA; PIGC; PIGH; PIGP; PIGQ; PIGY.